MNXR191191: soluble epoxide hydrolase

Reaction: 9,10-epoxy-(12Z)-octadecenoate + H2O = 9,10-dihydroxy-(12Z)-octadecenoate
Mass and charge balanced.
Compounds:
- 9,10-epoxy-(12Z)-octadecenoate (MNXM1108383; chebi:84023), C18H31O3, charge -1, SMILES CCCCC/C=C\CC1OC1CCCCCCCC(=O)[O-]
- H2O (WATER; mnx:WATER), H2O, charge 0, SMILES [H]O[H]
- 9,10-dihydroxy-(12Z)-octadecenoate (MNXM1371823; chebi:84027), C18H33O4, charge -1, SMILES CCCCC/C=C\CC(O)C(O)CCCCCCCC(=O)[O-]
EC numbers: 3.3.2.10 (soluble epoxide hydrolase)

The same reaction in each source database:
- MetaCyc RXN-22220: (12Z)-9,10-epoxyocta-dec-12-enoate + H2O => 9,10-DiHOME
- Rhea 44032: 9,10-epoxy-(12Z)-octadecenoate + H2O = 9,10-dihydroxy-(12Z)-octadecenoate
